Organism: Pseudomonas aeruginosa (strain ATCC 15692 / DSM 22644 / CIP 104116 / JCM 14847 / LMG 12228 / 1C / PRS 101 / PAO1)

Sub-pathway: sn-glycerol 3-phosphate from glycerol
Step 1 of 1: Glycerol kinase 1, gene glpK1 (PA3579), UniProt Q9HY41, EC 2.7.1.30
  glycerol + ATP = sn-glycerol 3-phosphate + ADP + H(+) [RHEA:21644]
  Regulation: Inhibited by fructose 1,6-bisphosphate (FBP).
  Function: Key enzyme in the regulation of glycerol uptake and metabolism. Catalyzes the phosphorylation of glycerol to yield sn-glycerol 3-phosphate.
  Evidence for the pathway: by sequence model
Step 1 of 1: Glycerol kinase 2, gene glpK2 (PA3582), UniProt Q51390, EC 2.7.1.30
  glycerol + ATP = sn-glycerol 3-phosphate + ADP + H(+) [RHEA:21644]
  Regulation: Inhibited by fructose 1,6-bisphosphate (FBP).
  Function: Key enzyme in the regulation of glycerol uptake and metabolism. Catalyzes the phosphorylation of glycerol to yield sn-glycerol 3-phosphate.
  Evidence for the pathway: by sequence model

Pathway: glycerol degradation via glycerol kinase pathway (polyol metabolism) in Pseudomonas aeruginosa (strain ATCC 15692 / DSM 22644 / CIP 104116 / JCM 14847 / LMG 12228 / 1C / PRS 101 / PAO1).
